Lack of Cell Cycle Inhibitor p21 and Low CD4+ T Cell Suppression in Newborns After Exposure to IFNB
Lack of Cell Cycle Inhibitor p21 and Low CD4+ T Cell Suppression in Newborns After Exposure to IFN-β. Jop Jans, et al. Front Immunol. 2021;12:652965. PMC8071872, F5

Low CD4+ T cell suppression and lack of cell cycle inhibitor p21 in newborns upon exposure to IFN-β. A graphical abstract is depicted that summarizes the main results of this study: Newborn CD4+ T cells have a distinct pathway of IFN-β-signaling in which (1) newborn CD4+ T cells express higher levels of IFNAR1 and IFNAR2 compared to adults, (2) IFN-β-mediated STAT1 phosphorylation and induction of transcription factors STAT1, STAT2 and IRF9 are comparable between newborn and adult CD4+ T cells but (3) newborn total and naïve CD4+ T cells, contrary to adults, lack the induction of the cell cycle inhibitor p21 after exposure to IFN-β. In addition, IFN-β has a low inhibitory effect on newborn CD4+ T cells with regards to (1) proliferation, (2) phosphorylation of Rb and (3) cytokine production upon TCR stimulation compared to adult CD4+ T cells (red lines).

Text mining of the figure suggests these Homo sapiens genes: CD4, STAT1, NIN, STAT2, IRF9
